Coenzyme A biosynthesis in Prochlorococcus marinus (strain MIT 9301)

Class: Cofactor biosynthesis

Sub-pathway: CoA from (R)-pantothenate
Step 4 of 5: Phosphopantetheine adenylyltransferase, gene coaD (P9301_09751), UniProt A3PCX3, EC 2.7.7.3
  (R)-4'-phosphopantetheine + ATP + H(+) = 3'-dephospho-CoA + diphosphate [RHEA:19801]
  Cofactors: Mg(2+)
  Location: Cytoplasm
  Evidence for the pathway: by sequence model
